Organism: Homo sapiens

Subunits
Egl nine homolog 1 (EGLN1, UniProt Q9GZT9), EC 1.14.11.29. Cellular oxygen sensor that catalyzes, under normoxic conditions, the post-translational formation of 4-hydroxyproline in hypoxia-inducible factor (HIF) alpha proteins. Hydroxylates a specific proline found in each of the oxygen-dependent degradation (ODD) domains (N-terminal, NODD, and C-terminal, CODD) of HIF1A. Also hydroxylates HIF2A. Has a preference for the CODD site for both HIF1A and HIF1B. Hydroxylated HIFs are then targeted for proteasomal degradation via the von Hippel-Lindau ubiquitination complex. Under hypoxic conditions, the hydroxylation reaction is attenuated allowing HIFs to escape degradation resulting in their translocation to the nucleus, heterodimerization with HIF1B, and increased expression of hypoxy-inducible genes. EGLN1 is the most important isozyme under normoxia and, through regulating the stability of HIF1, involved in various hypoxia-influenced processes such as angiogenesis in retinal and cardiac functionality.
Hypoxia-inducible factor 1-alpha (HIF1A, UniProt Q16665). Functions as a master transcriptional regulator of the adaptive response to hypoxia. Under hypoxic conditions, activates the transcription of over 40 genes, including erythropoietin, glucose transporters, glycolytic enzymes, vascular endothelial growth factor, HILPDA, and other genes whose protein products increase oxygen delivery or facilitate metabolic adaptation to hypoxia. Plays an essential role in embryonic vascularization, tumor angiogenesis and pathophysiology of ischemic disease. Heterodimerizes with ARNT; heterodimer binds to core DNA sequence 5'-TACGTG-3' within the hypoxia response element (HRE) of target gene promoters (By similarity). Activation requires recruitment of transcriptional coactivators such as CREBBP and EP300. Activity is enhanced by interaction with both, NCOA1 or NCOA2. Interaction with redox regulatory protein APEX seems to activate CTAD and potentiates activation by NCOA1 and CREBBP. Involved in the axonal distribution and transport of mitochondria in neurons during hypoxia.
Protein OS-9 (OS9, UniProt Q13438). Lectin which functions in endoplasmic reticulum (ER) quality control and ER-associated degradation (ERAD). May bind terminally misfolded non-glycosylated proteins as well as improperly folded glycoproteins, retain them in the ER, and possibly transfer them to the ubiquitination machinery and promote their degradation. Possible targets include TRPV4.

Enzyme or complex: HIF1A-OS9-EGLN1 complex